Organism: Homo sapiens

Components:
- TRIP4 (Activating signal cointegrator 1, UniProt Q15650)
- ASCC3 (Activating signal cointegrator 1 complex subunit 3, UniProt Q8N3C0)
- ASCC2 (Activating signal cointegrator 1 complex subunit 2, UniProt Q9H1I8)

EC: 3.6.4.12
Rhea reactions: RHEA:13065
PDB structures: 6yxq
Evidence: physical interaction evidence used in manual assertion (ECO:0000353); intact:EBI-21887531
References: PMID 32579943, PMID 32099016, PMID 28757607

Complex: RQT ribosome-associated quality control trigger complex
Complex Portal accession: CPX-6642
Also called: ASC-1 complex

Recognizes ubiquitinated stalled ribosomes and induces subunit dissociation to facilitate the ribosome-associated quality control (RQC) pathway.The abnormal stalled ribosome is recognized and ubiquitinated at one or more specific residues by the E3 ubiquitin ligase ZNF598 (Q86UK7). Ubiquitinated 80S ribosomes appear to be dissociated into 40S and 60S subunits by the ATP-dependent helicase ASCC3. TRIP4 may promote complex binding to the ribosome via its zinc-finger domain. ACSS1 (Q8N9N2) may also be a component of the RQT complex, although the complex appears to retain activity in its absence.

Gene Ontology: 3'-5' DNA helicase activity (GO:0043138); ribosome disassembly (GO:0032790); ATP binding (GO:0005524); ribosome-associated ubiquitin-dependent protein catabolic process (GO:1990116)